Signaling pathway and transcription factors involved in HPR1 gene expression in cancer
Induction of Heparanase-1 Expression by Mutant B-Raf Kinase: Role of GA Binding Protein in Heparanase-1 Promoter Activation. Geetha Rao, et al. Neoplasia. 2010 Nov;12(11):946-956. PMC2978917, Figure 7

Signaling pathway and transcription factors involved in HPR1 gene expression in cancer. Mutations and/or overexpression of the growth factor receptor genes such as EGFR and its downstream signaling molecules such as RAS and BRAF genes result in increased expression and/or translocation of the Ets family transcription factors such as GABP and Ets-1. These transcription factors in cooperation with several other transcription factors overexpressed in cancer, such as Sp1 and Egr-1, lead to HPR1 expression in cancer. HPR1 promoter demethylation and p53 mutations also contribute to increased HPR1 gene expression (not shown).

Text mining of the figure suggests these Homo sapiens genes: EGFR, ETS1, SP1, SPIC, EGR1
